Text mining of the figure suggests these Homo sapiens genes: NCOA4, SLC7A11, GABPA, NFE2L2, HMOX1, SNAI1

Caption: Ferritinophagy-mediated ferroptosis induction contributed to the EMT inhibition was through activation of Nrf2 in action of mechanism of DpdtbA. Ferritinophagy induction caused ROS production, accordingly triggered to ferroptosis and Nrf2 response. The activation of Nrf2 led to downregulation of snail, ultimately achieving the EMT inhibition.
Paper: Ferritinophagy-Mediated Ferroptosis and Activation of Keap1/Nrf2/HO-1 Pathway Were Conducive to EMT Inhibition of Gastric Cancer Cells in Action of 2,2′-Di-pyridineketone Hydrazone Dithiocarbamate Butyric Acid Ester. Deng Guan, et al. Oxid Med Cell Longev. 2022;2022:3920664. PMC8885181, F8
Pathway figure: Ferritinophagy-Mediated Ferroptosis and Activation of Keap1/Nrf2/HO-1 Pathway Were Conducive to EMT Inhibition of Gastric Cancer Cells in Action of 2,2′-Di-pyridineketone Hydrazone Dithiocarbamate Butyric Acid Ester
